ModelSEED biochemistry: EC 1.6.98

2 reactions.

RXN-9739.c (rxn25797): NADH + H+ + DMSO => H2O + NAD + Methyl sulfide. EC 1.6.98.-; MetaCyc RXN-9739
RXN-9739.e (rxn25798): NADH + H+ + DMSO => H2O + NAD + Methyl sulfide. EC 1.6.98.-; MetaCyc RXN-9739; obsolete duplicate of rxn25797